Organism: Bacteroides eggerthii DSM 20697
Source: RegPrecise 3
Regulator type: Transcription factor
Size: 3 genes in 2 operons
Method: comparative genomics reconstruction; positions are relative to the first gene's start codon

Regulated operons:
- susC_Hya-1-susD_Hya-1. Site: TGTACAAAATT-(10)-CGAACGATTAC at -129 (score 7.7). Genes: susC_Hya-1 (BACEGG_03393): TonB-dependent outer membrane transporter of hyaluronan oligomers; susD_Hya-1 (BACEGG_03392): Outer membrane polysaccharide binding protein for hyaluronan oligomers.
- hyaS. Site: TGGACTTTTCA-(10)-TGTACTATTCT at -98 (score 7.8). Genes: hyaS (BACEGG_03395): Arylsulfatase C (EC 3.1.6.1).

Regulon: HTCS_Hya regulon
Biological process: Hyaluronan utilization; Chondroitin sulphate utilization
Effector: Hyaluronan; Chondroitin sulphate
Regulator family: [Other]
Regulator locus tag: BACEGG_03396
Regulog: HTCS_Hya - Bacteroidaceae
